Relations of Homo sapiens PTOV1-AS1 in Comparative Toxicogenomics Database, through Pathway Commons

PTOV1-AS1 is affected by benzo[a]pyrene [PMID 32234424]; sunitinib [PMID 31533062].